Ortholog: neuropeptide Y receptor type 5
KEGG ortholog K04207
Symbol: NPY5R

## Pathways
* Neuroactive ligand-receptor interaction (map04080)

## Functional classification
* KEGG Orthology (KO) > Brite Hierarchies > Protein families: signaling and cellular processes > G protein-coupled receptors
* G protein-coupled receptors > Rhodopsin family > Peptide > Neuropeptide Y

## Genes in model organisms
* Homo sapiens (human): NPY5R
* Mus musculus (house mouse): Npy5r
* Rattus norvegicus (rat): Npy5r

## Cross-references
* GO: 0004983

## References
* Herzog H et al. Overlapping gene structure of the human neuropeptide Y receptor subtypes Y1 and Y5 suggests coordinate transcriptional regulation. Genomics 41:315-9 (1997) PMID:9169127
